Signaling pathway mechanism of TLRs
Intestinal injury signaling pathway in sepsis. Lin Liu, et al. Front Immunol. 2025;16(NA). PMC12245687, F3

Schematic diagram of the signaling pathway mechanism of TLRs. After activation of different TLRs by pathogenic microorganisms in the intestine, with the help of MyD88-dependent as well as non-dependent pathways, the downstream NF-κB signaling pathway was activated, which promoted the expression of inflammatory factors and led to the impairment of intestinal permeability, which then contributed to the development of intestinal sepsis. Created with BioRender.com

Candidate Homo sapiens genes, from OCR of the figure and alias matching: TLR2, TLR4, TLR9, MYD88, TRAF6, 108348016
